Data on one enzyme class from the literature (BRENDA)
Reaction: 2-O-(alpha-D-glucosyl)-sn-glycerol-3-phosphate + H2O = 2-O-(alpha-D-glucopyranosyl)glycerol + phosphate
Natural substrates and products in Synechocystis sp.: involved in cyanobacterial osmotic response to salt shock [Hagemann 1997]
Substrates and products in Synechocystis sp.: 2-(beta-D-glucosyl)-sn-glycerol-3-phosphate + H2O -> 2-(beta-D-glucosyl)-sn-glycerol + phosphate [Schoor 1996]
Specific activity in Synechocystis sp.: non-radiometric assay got glucosylglycerol synthase/phosphatase [Schoor 1996]
Source tissue in Synechocystis sp.: cell culture (the amount of stpA mRNA is increased by growth of the cells in the presence of NaCl concentratiins above 170 mM) [Hagemann 1997]
Subunits in Synechocystis sp.: x * 46000, SDS-PAGE [Hagemann 1997]
Molecular weight in Synechocystis sp.: 46000 Da (x * 46000, SDS-PAGE) [Hagemann 1997]
Cloning in Synechocystis sp.: expression in Escherichia coli [Hagemann 1997]
Substrates and products in Stenotrophomonas rhizophila: 2-(beta-D-glucosyl)-sn-glycerol-3-phosphate + H2O -> 2-(beta-D-glucosyl)-sn-glycerol + phosphate [Hagemann 2008]
Cloning in Stenotrophomonas rhizophila: expressed in Escherichia coli strain LMG194 [Hagemann 2008]
Purification in Stenotrophomonas rhizophila: Ni-NTA column chromatography [Hagemann 2008]
Function in Synechocystis sp. PCC 6803: physiological function (deletion of the entire coding sequence of response regulator slr1588 compromises the expression of the downstream situated StpA gene, which encodes glucosylglycerol-phosphate phosphatase. Mutation of slr1588 by deleting the N-terminal part of this protein (1slr1588-F976) does not affect StpA expression, glucosylglycerol accumulation as well as salt tolerance, while the mutation of StpA results in the a salt-sensitive phenotype. In the 1slr1588-F976 mutant, SpsA is up-regulated but sucrose content is lowered due to increased invertase activity) [Song 2017]
Application in Synechocystis sp. PCC 6803: synthesis (plasmid-bound expression of glucosylglycerol synthase and glucosylglycerol phosphatase from Synechocystis sp. PCC 6803 enables alpha-D-glucosylglycerol synthesis exclusively in osmotically stressed cells of Corynebacterium glutamicum. Upon deletion of both the glgA encoded glycogen synthase and the otsA encoded trehalose-6-phosphate synthase, the alpha-D-glucosylglycerol concentration in culture supernatants is increased from 0.5 mM in to 2.9 mM. Upon nitrogen limitation, transgenic Corynebacterium produces more than 10 mM alpha-D-glucosylglycerol (about 2 g/l)) [Roenneke 2018]

Enzyme: EC 3.1.3.69: glucosylglycerol 3-phosphatase.
Class: Hydrolases > Acting on ester bonds > Phosphoric-monoester hydrolases
Synonyms: salt tolerance protein A, StpA, Glucosylglycerol 3-phosphatase, salt tolerance protein A, StpA, GG-P-phosphatase, glucosylglycerol-phosphate phosphatase, GGP-phosphatase, GGP-P, GGPP, GGPPS, GG-phosphate phosphatase, glucosylglycerol phosphate phosphatase, Slr0746
MetaCyc pathways: glucosylglycerol biosynthesis
Protein in Synechocystis sp.: PCC 6803 [Hagemann 1994]; PCC 6803; activity is completely absent in mutant strain 4, salt-sensitive mutant of strain PCC 6803 [Hagemann 1996]; PCC 6803; strain PCC 6803 [Hagemann 1997]; strain PCC 6803 [Schoor 1996]
Names used in Synechocystis sp.: salt tolerance protein A [Hagemann 1994]; StpA [Hagemann 1994]; GG-P-phosphatase [Hagemann 1996]; GGP-P [Hagemann 1997]; GGP-phosphatase [Hagemann 1997]; glucosylglycerol-phosphate phosphatase [Hagemann 1997]; GGPP [Schoor 1996]
Protein in Stenotrophomonas rhizophila: Q5GMP2 (strain DSM 14405) [Hagemann 2008]
Names used in Stenotrophomonas rhizophila: GG-phosphate phosphatase [Hagemann 2008]; GGPPS (composed of an N-terminal glucosylglycerol phosphatase domain fused with a C-terminal glucosylglycerol synthase domain) [Hagemann 2008]; glucosylglycerol phosphate phosphatase [Hagemann 2008]
Protein in Synechocystis sp. PCC 6803: stpA (Q55034) [Song 2017, Roenneke 2018]
Names used in Synechocystis sp. PCC 6803: Slr0746 [Song 2017]

References:
[Hagemann 1994] Hagemann, M.; Erdmann, N. Activation and pathway of glucosylglycerol biosynthesis in the cyanobacterium Synechocystis sp. PCC 6803 (1994), Microbiology, 140, 1427-1431.
[Hagemann 1996] Hagemann, M.; Richter, S.; Zuther, E.; Schoor, A. Characterization of a glucosylglycerol-phosphate-accumulating salt-sensitive mutant of the cyanobacterium Synechocystis sp. strain PCC 6803 (1996), Arch. Microbiol., 166, 83-91.
[Hagemann 1997] Hagemann, M.; Schoor, A.; Jeanjean, R.; Zuther, E.; Joset, F. The gene stpA from Synechocystis sp. strain PCC 6803 encodes for the glucosylglycerol-phosphate phosphatase involved in cyanobacterial salt adaptation (1997), J. Bacteriol., 179, 1727-1733.
[Schoor 1996] Schoor, A.; Hagemann, M.; Erdmann, N. Non-radiometric assay for glucosylglycerol-synthesizing enzymes involved in the cyanobacterial salt adaptation (1996), J. Microbiol. Methods, 27, 139-145.
[Hagemann 2008] Hagemann, M.; Ribbeck-Busch, K.; Klaehn, S.; Hasse, D.; Steinbruch, R.; Berg, G. The plant-associated bacterium Stenotrophomonas rhizophila expresses a new enzyme for the synthesis of the compatible solute glucosylglycerol (2008), J. Bacteriol., 190, 5898-5906.
[Song 2017] Song, K.; Hagemann, M.; Tan, X.; Lu, X. The response regulator Slr1588 regulates spsA but is not crucial for salt acclimation of Synechocystis sp. PCC 6803 (2017), Front. Microbiol., 8, 1176 .
[Roenneke 2018] Roenneke, B.; Rosenfeldt, N.; Derya, S.M.; Novak, J.F.; Marin, K.; Kraemer, R.; Seibold, G.M. Production of the compatible solute alpha-D-glucosylglycerol by metabolically engineered Corynebacterium glutamicum (2018), Microb. Cell Fact., 17, 94 .